N0-N3a:*-N3a:*-*
KEGG reaction class RC02891 (atom-type changes at the reaction centre, the different atoms and the matched atoms)

## Substrate-product pairs
- Ammonia / Nitrogen

## Reactions
- 12 Reduced ferredoxin + 12 H+ + Nitrogen + 40 ATP + 40 H2O <=> 12 Oxidized ferredoxin + 3 Hydrogen + 2 Ammonia + 40 ADP + 40 Orthophosphate (R12084)
- 16 ATP + Nitrogen + 4 Reduced flavodoxin + 16 H2O <=> 16 Orthophosphate + 16 ADP + 4 Oxidized flavodoxin + 2 Ammonia + Hydrogen (R05186)
- 16 ATP + Nitrogen + 8 Reduced ferredoxin + 8 H+ + 16 H2O <=> 16 Orthophosphate + 16 ADP + 8 Oxidized ferredoxin + 2 Ammonia + Hydrogen (R05185)

## Pathways
- Nitrogen metabolism (rn00910)
- Metabolic pathways (rn01100)
- Microbial metabolism in diverse environments (rn01120)
- Nitrogen cycle (rn01310)

## Orthologs
- nitrogenase delta subunit [EC:1.18.6.1] (K00531)
- nitrogenase molybdenum-iron protein alpha chain [EC:1.18.6.1] (K02586)
- nitrogenase iron protein NifH (K02588)
- nitrogenase molybdenum-iron protein beta chain [EC:1.18.6.1] (K02591)
- vanadium-dependent nitrogenase alpha chain [EC:1.18.6.2] (K22896)
- vanadium-dependent nitrogenase beta chain [EC:1.18.6.2] (K22897)
- vanadium nitrogenase delta subunit [EC:1.18.6.2] (K22898)
- vanadium nitrogenase iron protein (K22899)
